# Acyl-CoA thioester hydrolase YciA (yciA, b1253, UniProt P0A8Z0)

Organism: Escherichia coli K-12 MG1655
EC: 3.1.2.-
General function: metabolic process
Specific function: Catalyzes the hydrolysis of the thioester bond in palmitoyl-CoA and malonyl-CoA.

## Pathways
Biosynthesis of unsaturated fatty acids (ec01040)

## Gene Ontology
Function: acyl-CoA hydrolase activity; metabolic process